# 1-(3-O-sulfo-beta-D-galactosyl)-ceramide

SwissLipids class SLM:000501351.
Parent class: Sulfohexosyl ceramide
Formula: C10H16NO11SR2
SMILES: OC[C@H]1O[C@@H](OC[C@H](NC([*])=O)[C@H](O)[*])[C@H](O)[C@@H](OS([O-])(=O)=O)[C@H]1O
ChEBI: CHEBI:82953
Subclasses: Sulfogalactosyl ceramide (d18:1(4E))
PMIDs: 9030544

a beta-D-galactosylceramide + 3'-phosphoadenosine-5'-phosphosulfate => 1-(3-O-sulfo-beta-D-galactosyl)-ceramide + H+ + adenosine 3',5'-bisphosphate (RHEA:43305), catalysed by GAL3ST1 (Homo sapiens)
Proteins acting on it or on its members in Homo sapiens (Human): GAL3ST1 (Galactosylceramide sulfotransferase)